Transport of FAB in Komagataella phaffii GS115
Subsystem of OptFlux repository model iLC915, a genome-scale metabolic model of Komagataella phaffii GS115. It holds 2 reactions.

1. Extracellular transport of FAB (r1338)
   FAB [cytoplasm] -> FAB [extracellular]

Boundary reactions, extracellular, leaves the system: FAB.